A KEGG ortholog group

[Functional classification]
  KEGG Orthology (KO) > Brite Hierarchies > Protein families: genetic information processing > Spliceosome
  KEGG Orthology (KO) > Brite Hierarchies > RNA family > Non-coding RNAs
  Spliceosome > Splicing related RNAs
  Non-coding RNAs > Other eukaryotic RNA > Small Cajal body-specific RNA

Name of this ortholog: small Cajal body-specific RNA 10
KEGG ortholog K27155
Symbol: SCARNA10, U85

[Genes in model organisms]
  Homo sapiens (human): SCARNA10
  Mus musculus (house mouse): Gm24221
  Drosophila melanogaster (fruit fly): scaRNA:MeU5-C46
  Rattus norvegicus (rat): 120102104, Scarna10

[References]
  Darzacq X et al. Cajal body-specific small nuclear RNAs: a novel class of 2'-O-methylation and pseudouridylation guide RNAs. EMBO J 21:2746-56 (2002) PMID:12032087
